Caption: Proposed model of the anthocyanin biosynthesis, transport, and regulatory pathways in quinoa. (/documentclass[12pt]{minimal} /usepackage{amsmath} /usepackage{wasysym} /usepackage{amsfonts} /usepackage{amssymb} /usepackage{amsbsy} /usepackage{mathrsfs} /usepackage{upgreek} /setlength{/oddsidemargin}{-69pt} /begin{document}$$/square$$/end{document}) represents intermediates or end products in the anthocyanin biosynthesis and transport pathways. Arrows (→) indicates positive regulation or downstream conversion, and blunt-ended lines (⊥) indicate inhibition. Metabolites highlighted in red correspond to differentially accumulated metabolites (DAMs) between the RF and GF. For gene expression: gene IDs in red indicate 1–2-fold higher expression in RF; bold red indicates >2-fold higher expression in RF; black indicates similar or slightly higher expression in GF. Homologous gene families are indicated by bold black gene IDs
Paper: Integrated metabolite profiling and transcriptomic analysis reveal mechanisms underlying quinoa inflorescence color. Jialin Li, et al. BMC Plant Biol. 2026;26(NA). PMC13224537, F6
Pathway figure: Proposed model of the anthocyanin biosynthesis, transport, and regulatory pathways in quinoa
